References for The Ion (H+ or Na+)-translocating NADH:Ferredoxin Oxidoreductase (NFO or RNF) Family (TC 3.D.6)
============================================================

Biegel, E. and V. Müller. (2010). Bacterial Na+-translocating ferredoxin:NAD+ oxidoreductase. Proc. Natl. Acad. Sci. USA 107: 18138-18142.
Hess, V., K. Schuchmann, and V. Müller. (2013). The ferredoxin:NAD+ oxidoreductase (Rnf) from the acetogen Acetobacterium woodii requires Na+ and is reversibly coupled to the membrane potential. J. Biol. Chem. 288: 31496-31502.
Imkamp, F., E. Biegel, E. Jayamani, W. Buckel, and V. Müller. (2007). Dissection of the caffeate respiratory chain in the acetogen Acetobacterium woodii: identification of an Rnf-type NADH dehydrogenase as a potential coupling site. J. Bacteriol. 189: 8145-8153.
Jouanneau, Y., H.S. Jeong, N. Hugo, C. Meyer and J.C. Willison (1998). Overexpression in Escherichia coli of the rnf genes from Rhodobacter capsulatus–characterization of two membrane-bound iron-sulfur proteins. Eur. J. Biochem. 251: 54-64.
Kumagai, H., T. Fujiwara, H. Matsubara and K. Saeki (1997). Membrane localization, topology, and mutual stabilization of the rnfABC gene products in Rhodobacter capsulatus and implications for a new family of energy-coupling NADH oxidoreductases. Biochemistry 36: 5509-5521.
Mand, T.D. and W.W. Metcalf. (2019). Energy Conservation and Hydrogenase Function in Methanogenic Archaea, in Particular the Genus. Microbiol. Mol. Biol. Rev. 83:.
Saaf, A., Johansson, M., Wallin, E., and von Heijne, G. (1999). Divergent evolution of membrane protein topology: the Escherichia coli RnfA and RnfE homologues. Proc. Natl. Acad. Sci. USA 96: 8540-8544.
Suharti, S., M. Wang, S. de Vries, and J.G. Ferry. (2014). Characterization of the RnfB and RnfG subunits of the Rnf complex from the archaeon Methanosarcina acetivorans. PLoS One 9: e97966.
Vitt, S., S. Prinz, M. Eisinger, U. Ermler, and W. Buckel. (2022). Purification and structural characterization of the Na-translocating ferredoxin: NAD reductase (Rnf) complex of Clostridium tetanomorphum. Nat Commun 13: 6315.
Welte C. and Deppenmeier U. (2014). Bioenergetics and anaerobic respiratory chains of aceticlastic methanogens. Biochim Biophys Acta. 1837(7):1130-47.
Yagi, T., T. Yano, S. Di Bernardo, A. Matsuno-Yagi (1998). Procaryotic complex I (NDH-1), an overview. Biochim. Biophys. Acta 1364: 125-133.